Caption: Schematic drawings of the background neural mini‐network underlying the higher‐level effects of MDMA. The inset shows the membrane‐ and system‐level effects of MDMA on local DA and ACh release. By modifying the VTA pathway, MDMA can influence DA release in the NAc in vivo. There are direct effects of MDMA on striatal and accumbal DA release that can be separately studied in slice preparations. The reverse function of DAT activity induced by the inward transport of MDMA (substrate of DAT) from the extracellular environment induces the release of DA from the cytoplasm. GBR‐12909, which is a selective inhibitor of DAT, and hypothermia (17°C) prevents MDMA from inducing the nonquantal release of DA. It should be noted that the forward and reverse transport mechanisms are mediated by the same transporter. The extracellular DA, elevated by MDMA, contributes to a specific behavioral effect of MDMA, the passive social behavior. The indirect effect of MDMA on ACh release in the striatum is shown. NAc: nucleus accumbens, VTA: ventral tegmental area, PVN: paraventricular nucleus, SON: supraoptic nucleus, OT: oxytocin
Paper: Contribution of analog signaling to neurotransmitter interactions and behavior: Role of transporter‐mediated nonquantal dopamine release. Viktor Román, et al. Physiol Rep. 2021 Nov;9(21):e15088. PMC8582292, F6
Pathway figure: Contribution of analog signaling to neurotransmitter interactions and behavior: Role of transporter‐mediated nonquantal dopamine release
